Common pathways underlying drug addiction
Homo sapiens pathway, WikiPathways WP2636
Classified as: alcohol dependence; morphine addiction pathway; disease pathway; cocaine addiction pathway; nicotine addiction pathway; drug pathway; amphetamine addiction pathway

The pathway was modeled after Figure 2 in Li, et al. 2008 and is based on the common pathways identified in their study as well as protein interaction data. Specifically, glutamate and dopamine neuroactive ligand-receptor interactions trigger long-term potentiation, MAPK and GnRH signaling and gap junction regulation (green outlined pathway nodes). Related functional modules such as depolarization, gene expression and cytoskeleton regulation are also indicated (non-outlined pathway nodes). Among the several positive feedback loops identified in this pathway, the authors highlighted fast and slow ones in red and blue, respectively.

Proteins on this pathway have targeted assays available via the CPTAC Assay Portal.

Steps of the pathway:
- Glutamate leads to (ADCY1, ADCY8)
- Glutamate leads to AMPA receptor (GRIA1:GRIA2:GRIA3:GRIA4 complex)
- Glutamate leads to NMDA receptor (GRIN1:GRIN2A complex)
- Glutamate leads to mGluR (GRM1:GRM5 complex)
- (ADCY1, ADCY8) leads to cAMP
- cAMP leads to PRKACG:PRKACA:PRKACB complex
- PRKACG:PRKACA:PRKACB complex leads to (RAP1B, RAP1A)
- PRKACG:PRKACA:PRKACB complex leads to AMPA receptor (GRIA1:GRIA2:GRIA3:GRIA4 complex)
- PRKACG:PRKACA:PRKACB complex leads to Inhibitor-1 (PPP1R1A)
- (RAP1B, RAP1A) leads to (RAF1, ARAF)
- (RAF1, ARAF) leads to (MEK1 (MAP2K1), MEK2 (MAP2K2))
- (MEK1 (MAP2K1), MEK2 (MAP2K2)) leads to (ERK1 (MAPK3), ERK2 (MAPK1))
- (ERK1 (MAPK3), ERK2 (MAPK1)) leads to CREB1 [nucleus]
- CREB1 [nucleus] -> CAMK2A [nucleus] (transcription/translation)
- CREB1 [nucleus] -> (GRIN1, GRIN2A) (transcription/translation)
- CREB1 [nucleus] leads to [Gonadotropins gene expression & secretion] (dashed line)
- CAMK2A [nucleus] leads to CAMK2A
- CAMK2A leads to AMPA receptor (GRIA1:GRIA2:GRIA3:GRIA4 complex)
- CAMK2A leads to Actin (ACTB:ACTG1:ACTG2 complex)
- CAMK2A leads to (ERK1 (MAPK3), ERK2 (MAPK1))
- CAMK2A leads to CAMK4 [nucleus]
- CAMK2A leads to mGluR (GRM1:GRM5 complex)
- CAMK2A leads to [Gonadotropins gene expression & secretion] (dashed line)
- AMPA receptor (GRIA1:GRIA2:GRIA3:GRIA4 complex) leads to [Strong depolarization]
- [Strong depolarization] leads to NMDA receptor (GRIN1:GRIN2A complex)
- NMDA receptor (GRIN1:GRIN2A complex) leads to Ca²⁺
- Ca²⁺ leads to CaM (CALM1)
- CaM (CALM1) leads to CAMK2A
- Actin (ACTB:ACTG1:ACTG2 complex) leads to [Regulation of actin cytoskeleton] (dashed line)
- CAMK4 [nucleus] leads to CREB1 [nucleus]
- mGluR (GRM1:GRM5 complex) leads to PRKCA:PRKCB:PRKCG complex
- PRKCA:PRKCB:PRKCG complex inhibits PPP1CA:PPP1CB:PPP1CC complex
- PRKCA:PRKCB:PRKCG complex leads to NMDA receptor (GRIN1:GRIN2A complex)
- PRKCA:PRKCB:PRKCG complex inhibits Connexin 32 (GJB1)
- PPP1CA:PPP1CB:PPP1CC complex inhibits CAMK2A
- Connexin 32 (GJB1) leads to [Regulation of gap junction] (dashed line)
- (GRIN1, GRIN2A) leads to NMDA receptor (GRIN1:GRIN2A complex)
- Inhibitor-1 (PPP1R1A) inhibits PPP1CA:PPP1CB:PPP1CC complex
- ERK1 (MAPK3) leads to [Regulation of actin cytoskeleton] (dashed line)
- ERK1 (MAPK3) inhibits Connexin 32 (GJB1)
- [GnRH signaling] leads to CAMK2A (dashed line)
- [GnRH signaling] leads to CREB1 [nucleus] (dashed line)
- Dopamine leads to DRD4
- Dopamine leads to DRD1
- Dopamine leads to DRD2
- DRD4 leads to PRKCA:PRKCB:PRKCG complex
- DRD1 leads to Gs (GNAS)
- Gs (GNAS) leads to ADCY1
- ADCY1 leads to PRKACG:PRKACA:PRKACB complex
- PRKACG:PRKACA:PRKACB complex inhibits Connexin 32 (GJB1)
- DRD2 leads to Gi (GNAI1)
- Gi (GNAI1) leads to ADCY1

Gene products (41): PRKACG, ADCY1, CREB1, GJB1, GRIN1, PRKCA, MAPK3, CALM1, GRM1, DRD4, ACTB, MAP2K1, CAMK2A, CAMK4, DRD1, GNAS, GRIA1, PPP1R1A, DRD2, MAP2K2, GNAI1, MAPK1, ACTG1, ACTG2, ADCY8, GRIA2, GRIA3, GRIA4, GRIN2A, GRM5, PRKCB, PRKCG, PRKACA, PRKACB, PPP1CA, PPP1CB, PPP1CC, RAF1, ARAF, RAP1B, RAP1A

Small molecules: cAMP (Chemspider 5851), Dopamine (Chemspider 661), Glutamate (Wikidata Q181136), Ca²⁺ (Chemspider 266)

Linked pathways: Gonadotropins gene expression & secretion; Strong depolarization; Regulation of gap junction; MAPK signaling; Regulation of actin cytoskeleton; Neuroactive ligand-receptor interaction; GnRH signaling; Long term potentiation
Diagram labels: Nucleus
References:
- Li CY et al. (2008) Genes and (common) pathways underlying drug addiction. PLoS Comput Biol. PMID 18179280